(5Z,8Z,11Z,14Z)-eicosatetraenoyl-CoA + sn-glycerol 3-phosphate = 1-(5Z,8Z,11Z,14Z-eicosatetraenoyl)-sn-glycero-3-phosphate + CoA
Rhea reaction RHEA:37463

Left side:
- (5Z,8Z,11Z,14Z)-eicosatetraenoyl-CoA [arachidonoyl-CoA(4−)]: CHEBI:57368; formula C41H62N7O17P3S, charge -4; SMILES CCCCC/C=C\C/C=C\C/C=C\C/C=C\CCCC(=O)SCCNC(=O)CCNC(=O)[C@H](O)C(C)(C)COP(=O)([O-])OP(=O)([O-])OC[C@H]1O[C@@H](n2cnc3c(N)ncnc32)[C@H](O)[C@@H]1OP(=O)([O-])[O-]
- sn-glycerol 3-phosphate [sn-glycerol 3-phosphate(2−)]: CHEBI:57597; formula C3H7O6P, charge -2; SMILES O=P([O-])([O-])OC[C@H](O)CO
Right side:
- 1-(5Z,8Z,11Z,14Z-eicosatetraenoyl)-sn-glycero-3-phosphate [1-arachidonoyl-sn-glycerol 3-phosphate(2−)]: CHEBI:74938; formula C23H37O7P, charge -2; SMILES CCCCC/C=C\C/C=C\C/C=C\C/C=C\CCCC(=O)OC[C@@H](O)COP(=O)([O-])[O-]
- CoA [coenzyme A(4−)]: CHEBI:57287; formula C21H32N7O16P3S, charge -4; SMILES CC(C)(COP(=O)([O-])OP(=O)([O-])OC[C@H]1O[C@@H](n2cnc3c(N)ncnc32)[C@H](O)[C@@H]1OP(=O)([O-])[O-])[C@@H](O)C(=O)NCCC(=O)NCCS
Reaction SMILES (left to right): CCCCC/C=C\C/C=C\C/C=C\C/C=C\CCCC(=O)SCCNC(=O)CCNC(=O)[C@H](O)C(C)(C)COP(=O)([O-])OP(=O)([O-])OC[C@H]1O[C@@H](N2C=NC3=C2N=CN=C3N)[C@H](O)[C@@H]1OP(=O)([O-])[O-].O=P([O-])([O-])OC[C@H](O)CO>>CCCCC/C=C\C/C=C\C/C=C\C/C=C\CCCC(=O)OC[C@@H](O)COP(=O)([O-])[O-].CC(C)(COP(=O)([O-])OP(=O)([O-])OC[C@H]1O[C@@H](N2C=NC3=C2N=CN=C3N)[C@H](O)[C@@H]1OP(=O)([O-])[O-])[C@@H](O)C(=O)NCCC(=O)NCCS
Status: approved, chemically balanced.
Gene Ontology function: GO:0004366 glycerol-3-phosphate O-acyltransferase activity
Specific form of: sn-glycerol 3-phosphate + an acyl-CoA = a 1-acyl-sn-glycero-3-phosphate + CoA (RHEA:15325)

Enzymes curated in Swiss-Prot (3 proteins, 3 organisms):
- Mus musculus (Mouse): Gpat2, Glycerol-3-phosphate acyltransferase 2, mitochondrial (Q14DK4; physiological direction left-to-right; experimental; PMID:22905194)
- Homo sapiens (Human): GPAT2, Glycerol-3-phosphate acyltransferase 2, mitochondrial (Q6NUI2; physiological direction left-to-right; by similarity)
- Rattus norvegicus (Rat): Gpat2, Glycerol-3-phosphate acyltransferase 2, mitochondrial (D3ZI76; physiological direction left-to-right; by similarity)

Literature: PMID:22905194
